Reactions and enzymes of one metabolic pathway
- arabinose-5-phosphate isomerase (EC 5.3.1.13) [Escherichia coli K-12 gutQ, kdsD; Arabidopsis thaliana SETH3]: D-Arabinose 5-phosphate = D-ribulose 5-phosphate
   note: natural substrates
   ids: KEGG R01530; MetaCyc DARAB5PISOM-RXN; SABIO-RK 1696; BRENDA BR222
- 3-deoxy-manno-octulosonate cytidylyltransferase (EC 2.7.7.38) [Escherichia coli K-12 kdsB; Arabidopsis thaliana KDSB]: CTP + 3-deoxy-D-manno-octulosonate = diphosphate + CMP-3-deoxy-D-manno-octulosonate
   note: KdsB; natural substrates
   ids: KEGG R03351; MetaCyc CPM-KDOSYNTH-RXN; SABIO-RK 3158; BRENDA BR48080
- 3-deoxy-8-phosphooctulonate synthase (EC 2.5.1.55) [Escherichia coli K-12 kdsA; Arabidopsis thaliana KDSA1, KDSA2]: D-arabinofuranose 5-phosphate + H2O + phosphoenolpyruvate = 3-deoxy-D-manno-octulosonate 8-phosphate + phosphate
   note: natural substrates
   ids: MetaCyc KDO-8PSYNTH-RXN
- no enzyme assigned: aldehydo-D-arabinose 5-phosphate = D-arabinofuranose 5-phosphate
   note: natural substrates
   ids: MetaCyc RXN-16804
- 3-deoxy-manno-octulosonate-8-phosphatase (EC 3.1.3.45) [Escherichia coli K-12 kdsC]: 3-deoxy-D-manno-octulosonate 8-phosphate + H2O = 3-deoxy-D-manno-octulosonate + phosphate
   note: natural substrates
   ids: KEGG R03350; MetaCyc KDO-8PPHOSPHAT-RXN; SABIO-RK 3157; BRENDA BR48154
Gene names in square brackets are Swiss-Prot proteins with that EC number.

Pathway: CMP-3-deoxy-D-manno-octulosonate biosynthesis (MetaCyc pathway; reactions matched in BKMS-react)